IL-32 signaling pathway
Role of IL-32 in RA pathology and potential as a drug target. Hongliang Zhang, et al. Front Immunol. 2026 Jan 28;17(NA). PMC12891144, F1

IL-32 signaling pathway. ① Extracellular IL-32 interacts with PR3 and activates the PAR2 Signaling axis. ② Extracellular IL-32 interacts with integrins and activates the FAK/paxillin complex. ③ Intracellular IL-32 interacts with Src. ④ Intracellular IL-32 interacts with PKC and STAT3. IL-32 acts on these pathways to drive the transcription and expression of various proinflammatory cytokines
